Category: SLC66 Lysosomal amino acid transporters
Organism: Homo sapiens
Source: scConnect, family

Members (5):
CTNS, MPDU1, SLC66A1, SLC66A2, SLC66A3